Reaction: PMF [side 1] + Aspartyl-Glutamate [side 1] = PMF [side 2] + Aspartyl-Glutamate [side 2]
Mass and charge balanced. Transport between compartments.
Compounds:
- PMF (MNXM01; mnx:PMF), H, charge 1, SMILES [H+]
- Aspartyl-Glutamate (MNXM744648; biggM:aspglu), C9H12N2O7, charge -2, SMILES N[C@H](CC(=O)[O-])C(=O)NC(CCC(=O)[O-])C(=O)O

The same reaction in each source database:
- BiGG: H+ [cytosol] + Aspartyl-Glutamate [cytosol] = H+ [extracellular] + Aspartyl-Glutamate [extracellular]
- VMH: h [extracellular] + Aspartyl-Glutamate [extracellular] => h [cytosol] + Aspartyl-Glutamate [cytosol]

Names: Transport of AspGlu, Extracellular

Source identifiers: BiGG ASPGLUt, VMH ASPGLUt
MetaNetX MNXR154795
